CellML model, repository ModellingWebLab/weblab-fc: Mathematical Model Of A Human Atrial Action Potential, 1998

Publication: PMID 9688927

This model has been validated by Penny Noble of Oxford University and is known to run in COR and PCEnv.
ValidateCellML verifies this model as valid CellML, but detects unit inconsistencies.
The ionic mechanisms underlying many important properties of the human atrial action potential are poorly understood. Using specific formulations of the K+, Na+ and Ca2+ currents based on experimental data recorded from human atrial myocytes, along with representations of pump, exchange and background currents, Marc Courtemanche, Rafael J. Ramirez and Stanley Nattel developed a mathematical model of the action potential (see the figure below).
This mathematical model builds mostly on the classical work of Luo and Rudy (see The Luo-Rudy Ventricular Model II (dynamic), 1994). Courtemanche et al effectively develop a working model of the human atrial action potential from the Luo-Rudy model which is based on guinea pig ventricular cells. Their primary goal was to develop a useful model of the action potential from which they could gain insights into experimental observations made on human atrial cells and tissues and make predictions regarding the behaviour of these cells under previously untested conditions
The complete original paper reference is cited below:
Ionic mechanisms underlying human atrial action potential properties: insights from a mathematical model, Marc Courtemanche, Rafael J. Ramirez and Stanley Nattel, 1998, American Journal of Physiology , 275, H301-H321. PubMed ID: 9688927

Component membrane
  values: V = -81.18 millivolt, R = 8.3143 joule per mole kelvin, T = 310 kelvin, F = 96.4867 coulomb per millimole, Cm = 100 picoF, stim_start = 100 millisecond, stim_end = 50000 millisecond, stim_period = 1000 millisecond, stim_duration = 2 millisecond, stim_amplitude = -2000 picoA
  i_st = {stim_amplitude if time >= stim_start and time <= stim_end and time - stim_start - floor((time - stim_start) / stim_period) * stim_period <= stim_duration; otherwise 0}
  d(V)/dtime = (-(i_Na + i_K1 + i_to + i_Kur + i_Kr + i_Ks + i_B_Na + i_B_Ca + i_NaK + i_CaP + i_NaCa + i_Ca_L + i_st)) / Cm
Component fast_sodium_current
  values: g_Na = 7.8 nanoS per picoF, shift_INa_inact = 0 millivolt, perc_reduced_inact_for_IpNa = 0
  i_Na = Cm * g_Na * m^3 * h * j * (V - E_Na)
  E_Na = R * T / F * ln(Na_o / Na_i)
Component fast_sodium_current_m_gate
  values: m = 0.002908
  alpha_m = {3.2 if V = -47.13; otherwise 0.32 * (V + 47.13) / (1 - exp((-0.1) * (V + 47.13)))}
  beta_m = 0.08 * exp((-V) / 11)
  m_inf = alpha_m / (alpha_m + beta_m)
  tau_m = 1 / (alpha_m + beta_m)
  d(m)/dtime = (m_inf - m) / tau_m
Component fast_sodium_current_h_gate
  values: h = 0.9649
  alpha_h = {0.135 * exp((V + 80 - shift_INa_inact) / (-6.8)) if V < -40; otherwise 0}
  beta_h = {3.56 * exp(0.079 * (V - shift_INa_inact)) + 310000 * exp(0.35 * (V - shift_INa_inact)) if V < -40; otherwise 1 / (0.13 * (1 + exp((V + 10.66 - shift_INa_inact) / (-11.1))))}
  h_inf = alpha_h * (1 - perc_reduced_inact_for_IpNa / 100) / (alpha_h + beta_h) + perc_reduced_inact_for_IpNa / 100
  tau_h = 1 / (alpha_h + beta_h)
  d(h)/dtime = (h_inf - h) / tau_h
Component fast_sodium_current_j_gate
  values: j = 0.9775
  alpha_j = {((-127140) * exp(0.2444 * (V - shift_INa_inact)) - 3.474e-05 * exp((-0.04391) * (V - shift_INa_inact))) * (V + 37.78) / (1 + exp(0.311 * (V + 79.23 - shift_INa_inact))) if V < -40; otherwise 0}
  beta_j = {0.1212 * exp((-0.01052) * (V - shift_INa_inact)) / (1 + exp((-0.1378) * (V + 40.14 - shift_INa_inact))) if V < -40; otherwise 0.3 * exp((-2.535e-07) * (V - shift_INa_inact)) / (1 + exp((-0.1) * (V + 32 - shift_INa_inact)))}
  j_inf = alpha_j * (1 - perc_reduced_inact_for_IpNa / 100) / (alpha_j + beta_j) + perc_reduced_inact_for_IpNa / 100
  tau_j = 1 / (alpha_j + beta_j)
  d(j)/dtime = (j_inf - j) / tau_j
Component time_independent_potassium_current
  values: g_K1 = 0.09 nanoS per picoF
  E_K = R * T / F * ln(K_o / K_i)
  i_K1 = Cm * g_K1 * (V - E_K) / (1 + exp(0.07 * (V + 80)))
Component transient_outward_K_current
  values: K_Q10 = 3, g_to = 0.1652 nanoS per picoF
  i_to = Cm * g_to * oa^3 * oi * (V - E_K)
Component transient_outward_K_current_oa_gate
  values: oa = 0.03043
  alpha_oa = 0.65 * (exp((V - (-10)) / (-8.5)) + exp((V - (-10) - 40) / (-59)))^(-1)
  beta_oa = 0.65 * (2.5 + exp((V - (-10) + 72) / 17))^(-1)
  tau_oa = (alpha_oa + beta_oa)^(-1) / K_Q10
  oa_infinity = (1 + exp((V - (-10) + 10.47) / (-17.54)))^(-1)
  d(oa)/dtime = (oa_infinity - oa) / tau_oa
Component transient_outward_K_current_oi_gate
  values: oi = 0.9992
  alpha_oi = (18.53 + 1 * exp((V - (-10) + 103.7) / 10.95))^(-1)
  beta_oi = (35.56 + 1 * exp((V - (-10) - 8.74) / (-7.44)))^(-1)
  tau_oi = (alpha_oi + beta_oi)^(-1) / K_Q10
  oi_infinity = (1 + exp((V - (-10) + 33.1) / 5.3))^(-1)
  d(oi)/dtime = (oi_infinity - oi) / tau_oi
Component ultrarapid_delayed_rectifier_K_current
  g_Kur = 0.005 + 0.05 / (1 + exp((V - 15) / (-13)))
  i_Kur = Cm * g_Kur * ua^3 * ui * (V - E_K)
Component ultrarapid_delayed_rectifier_K_current_ua_gate
  values: ua = 0.004966
  alpha_ua = 0.65 * (exp((V - (-10)) / (-8.5)) + exp((V - (-10) - 40) / (-59)))^(-1)
  beta_ua = 0.65 * (2.5 + exp((V - (-10) + 72) / 17))^(-1)
  tau_ua = (alpha_ua + beta_ua)^(-1) / K_Q10
  ua_infinity = (1 + exp((V - (-10) + 20.3) / (-9.6)))^(-1)
  d(ua)/dtime = (ua_infinity - ua) / tau_ua
Component ultrarapid_delayed_rectifier_K_current_ui_gate
  values: ui = 0.9986
  alpha_ui = (21 + 1 * exp((V - (-10) - 195) / (-28)))^(-1)
  beta_ui = 1 / exp((V - (-10) - 168) / (-16))
  tau_ui = (alpha_ui + beta_ui)^(-1) / K_Q10
  ui_infinity = (1 + exp((V - (-10) - 109.45) / 27.48))^(-1)
  d(ui)/dtime = (ui_infinity - ui) / tau_ui
Component rapid_delayed_rectifier_K_current
  values: g_Kr = 0.0294118 nanoS per picoF
  i_Kr = Cm * g_Kr * xr * (V - E_K) / (1 + exp((V + 15) / 22.4))
Component rapid_delayed_rectifier_K_current_xr_gate
  values: xr = 3.296e-05
  alpha_xr = {0.0015 if abs(V + 14.1) < 1e-10; otherwise 0.0003 * (V + 14.1) / (1 - exp((V + 14.1) / (-5)))}
  beta_xr = {0.000378361 if abs(V - 3.3328) < 1e-10; otherwise 7.3898e-05 * (V - 3.3328) / (exp((V - 3.3328) / 5.1237) - 1)}
  tau_xr = (alpha_xr + beta_xr)^(-1)
  xr_infinity = (1 + exp((V + 14.1) / (-6.5)))^(-1)
  d(xr)/dtime = (xr_infinity - xr) / tau_xr
Component slow_delayed_rectifier_K_current
  values: g_Ks = 0.129412 nanoS per picoF
  i_Ks = Cm * g_Ks * xs^2 * (V - E_K)
Component slow_delayed_rectifier_K_current_xs_gate
  values: xs = 0.01869
  alpha_xs = {0.00068 if abs(V - 19.9) < 1e-10; otherwise 4e-05 * (V - 19.9) / (1 - exp((V - 19.9) / (-17)))}
  beta_xs = {0.000315 if abs(V - 19.9) < 1e-10; otherwise 3.5e-05 * (V - 19.9) / (exp((V - 19.9) / 9) - 1)}
  tau_xs = 0.5 * (alpha_xs + beta_xs)^(-1)
  xs_infinity = (1 + exp((V - 19.9) / (-12.7)))^(-0.5)
  d(xs)/dtime = (xs_infinity - xs) / tau_xs
Component L_type_Ca_channel
  values: g_Ca_L = 0.12375 nanoS per picoF
  i_Ca_L = Cm * g_Ca_L * d * f * f_Ca * (V - 65)
Component L_type_Ca_channel_d_gate
  values: d = 0.0001367
  d_infinity = (1 + exp((V + 10) / (-8)))^(-1)
  tau_d = {4.579 / (1 + exp((V + 10) / (-6.24))) if abs(V + 10) < 1e-10; otherwise (1 - exp((V + 10) / (-6.24))) / (0.035 * (V + 10) * (1 + exp((V + 10) / (-6.24))))}
  d(d)/dtime = (d_infinity - d) / tau_d
Component L_type_Ca_channel_f_gate
  values: f = 0.9996
  f_infinity = exp((-(V + 28)) / 6.9) / (1 + exp((-(V + 28)) / 6.9))
  tau_f = 9 * (0.0197 * exp((-0.0337^2) * (V + 10)^2) + 0.02)^(-1)
  d(f)/dtime = (f_infinity - f) / tau_f
Component L_type_Ca_channel_f_Ca_gate
  values: f_Ca = 0.7755
  f_Ca_infinity = (1 + Ca_i / 0.00035)^(-1)
  tau_f_Ca = 2
  d(f_Ca)/dtime = (f_Ca_infinity - f_Ca) / tau_f_Ca
Component sodium_potassium_pump
  values: Km_Na_i = 10 millimolar, Km_K_o = 1.5 millimolar, i_NaK_max = 0.599339 picoA per picoF
  sigma = 1 / 7 * (exp(Na_o / 67.3) - 1)
  f_NaK = (1 + 0.1245 * exp((-0.1) * F * V / (R * T)) + 0.0365 * sigma * exp((-F) * V / (R * T)))^(-1)
  i_NaK = Cm * i_NaK_max * f_NaK * 1 / (1 + (Km_Na_i / Na_i)^1.5) * K_o / (K_o + Km_K_o)
Component background_currents
  values: g_B_Na = 0.000674438 nanoS per picoF, g_B_Ca = 0.001131 nanoS per picoF, g_B_K = 0 nanoS per picoF
  E_Ca = R * T / (2 * F) * ln(Ca_o / Ca_i)
  i_B_Na = Cm * g_B_Na * (V - E_Na)
  i_B_Ca = Cm * g_B_Ca * (V - E_Ca)
  i_B_K = Cm * g_B_K * (V - E_K)
Component Na_Ca_exchanger_current
  values: I_NaCa_max = 1600 picoA per picoF, K_mNa = 87.5 millimolar, K_mCa = 1.38 millimolar, K_sat = 0.1, gamma = 0.35
  i_NaCa = Cm * I_NaCa_max * (exp(gamma * F * V / (R * T)) * Na_i^3 * Ca_o - exp((gamma - 1) * F * V / (R * T)) * Na_o^3 * Ca_i) / ((K_mNa^3 + Na_o^3) * (K_mCa + Ca_o) * (1 + K_sat * exp((gamma - 1) * V * F / (R * T))))
Component sarcolemmal_calcium_pump_current
  values: i_CaP_max = 0.275 picoA per picoF
  i_CaP = Cm * i_CaP_max * Ca_i / (0.0005 + Ca_i)
Component Ca_release_current_from_JSR
  values: K_rel = 30 per millisecond
  Fn = 1000 * (1e-15 * V_rel * i_rel - 1e-15 / (2 * F) * (0.5 * i_Ca_L - 0.2 * i_NaCa))
  i_rel = K_rel * u^2 * v * w * (Ca_rel - Ca_i)
Component Ca_release_current_from_JSR_u_gate
  values: u = 2.35e-112
  tau_u = 8
  u_infinity = (1 + exp((-(Fn - 3.4175e-13)) / 1.367e-15))^(-1)
  d(u)/dtime = (u_infinity - u) / tau_u
Component Ca_release_current_from_JSR_v_gate
  values: v = 1
  tau_v = 1.91 + 2.09 * (1 + exp((-(Fn - 3.4175e-13)) / 1.367e-15))^(-1)
  v_infinity = 1 - (1 + exp((-(Fn - 6.835e-14)) / 1.367e-15))^(-1)
  d(v)/dtime = (v_infinity - v) / tau_v
Component Ca_release_current_from_JSR_w_gate
  values: w = 0.9992
  tau_w = {6 * 0.2 / 1.3 if abs(V - 7.9) < 1e-10; otherwise 6 * (1 - exp((-(V - 7.9)) / 5)) / ((1 + 0.3 * exp((-(V - 7.9)) / 5)) * 1 * (V - 7.9))}
  w_infinity = 1 - (1 + exp((-(V - 40)) / 17))^(-1)
  d(w)/dtime = (w_infinity - w) / tau_w
Component transfer_current_from_NSR_to_JSR
  values: tau_tr = 180 millisecond
  i_tr = (Ca_up - Ca_rel) / tau_tr
Component Ca_uptake_current_by_the_NSR
  values: I_up_max = 0.005 millimolar per millisecond, K_up = 0.00092 millimolar
  i_up = I_up_max / (1 + K_up / Ca_i)
Component Ca_leak_current_by_the_NSR
  values: Ca_up_max = 15 millimolar
  i_up_leak = I_up_max * Ca_up / Ca_up_max
Component Ca_buffers
  values: CMDN_max = 0.05 millimolar, TRPN_max = 0.07 millimolar, CSQN_max = 10 millimolar, Km_CMDN = 0.00238 millimolar, Km_TRPN = 0.0005 millimolar, Km_CSQN = 0.8 millimolar
  Ca_CMDN = CMDN_max * Ca_i / (Ca_i + Km_CMDN)
  Ca_TRPN = TRPN_max * Ca_i / (Ca_i + Km_TRPN)
  Ca_CSQN = CSQN_max * Ca_rel / (Ca_rel + Km_CSQN)
Component intracellular_ion_concentrations
  values: Na_i = 11.17 millimolar, Ca_i = 0.0001013 millimolar, K_i = 139 millimolar, conc_clamp = 1, Ca_rel = 1.488 millimolar, Ca_up = 1.488 millimolar, V_cell = 20100 micrometre 3
  V_i = V_cell * 0.68
  V_rel = 0.0048 * V_cell
  V_up = 0.0552 * V_cell
  d(Na_i)/dtime = conc_clamp * ((-3) * i_NaK - (3 * i_NaCa + i_B_Na + i_Na)) / (V_i * F)
  d(K_i)/dtime = conc_clamp * (2 * i_NaK - (i_K1 + i_to + i_Kur + i_Kr + i_Ks + i_B_K)) / (V_i * F)
  d(Ca_i)/dtime = B1 / B2
  B1 = (2 * i_NaCa - (i_CaP + i_Ca_L + i_B_Ca)) / (2 * V_i * F) + (V_up * (i_up_leak - i_up) + i_rel * V_rel) / V_i
  B2 = 1 + TRPN_max * Km_TRPN / (Ca_i + Km_TRPN)^2 + CMDN_max * Km_CMDN / (Ca_i + Km_CMDN)^2
  d(Ca_up)/dtime = i_up - (i_up_leak + i_tr * V_rel / V_up)
  d(Ca_rel)/dtime = (i_tr - i_rel) * (1 + CSQN_max * Km_CSQN / (Ca_rel + Km_CSQN)^2)^(-1)
Component standard_ionic_concentrations
  values: Na_o = 140 millimolar, Ca_o = 1.8 millimolar, K_o = 5.4 millimolar